Polyposis, Adenomatous Intestinal
Organism: Homo sapiens
Source: DisGeNet, disease

Members (16):
AKT1, APC, CD44, CYP26A1, EGFR, F5, FMO3, GREM1, ITIH4, LRG1, MCC, MSH3, MUTYH, NTHL1, PTGS2, SOD2